# propanoyl-CoA:carbon-dioxide ligase (ADP-forming)
KEGG reaction R01859

## Equation
ATP + Propanoyl-CoA + HCO3- <=> ADP + Orthophosphate + (S)-Methylmalonyl-CoA

## Compounds
* ATP (C00002, C10H16N5O13P3)
* ADP (C00008, C10H15N5O10P2)
* Orthophosphate (C00009, H3PO4)
* Propanoyl-CoA (C00100, C24H40N7O17P3S)
* HCO3- (C00288, HCO3)
* (S)-Methylmalonyl-CoA (C00683, C25H40N7O19P3S)

## Substrate-product pairs
* ATP / ADP (RC00002)
* Propanoyl-CoA / (S)-Methylmalonyl-CoA (RC00097)
* HCO3- / (S)-Methylmalonyl-CoA (RC00609)

## Pathways
* Valine, leucine and isoleucine degradation (map00280)
* Glyoxylate and dicarboxylate metabolism (map00630)
* Propanoate metabolism (map00640)
* Other carbon fixation pathways (map00720)
* Metabolic pathways (map01100)
* Biosynthesis of secondary metabolites (map01110)
* Microbial metabolism in diverse environments (map01120)
* Carbon metabolism (map01200)

## Modules
* Ethylmalonyl pathway (M00373)
* Hydroxypropionate-hydroxybutylate cycle (M00375)
* 3-Hydroxypropionate bi-cycle (M00376)
* Propanoyl-CoA metabolism, propanoyl-CoA => succinyl-CoA (M00741)

## Enzymes
* propionyl-CoA carboxylase (EC 6.4.1.3)

## Orthologs
* acetyl-CoA/propionyl-CoA carboxylase (K01964)
* propionyl-CoA carboxylase alpha subunit (PCCA, pccA, K01965): human PCCA
* propionyl-CoA carboxylase beta subunit (PCCB, pccB, K01966): human PCCB
* acetyl-CoA/propionyl-CoA/long-chain acyl-CoA carboxylase, biotin carboxylase, biotin carboxyl carrier protein (bccA, pccA, K11263)
* acetyl-CoA/propionyl-CoA carboxylase (K15036)
* biotin carboxyl carrier protein (K15037)
* propionyl-CoA carboxylase (K15052)
* acetyl-CoA/propionyl-CoA carboxylase carboxyl transferase subunit (accD6, K18472)
* acetyl-CoA/propionyl-CoA carboxylase (K18603)
* acetyl-CoA/propionyl-CoA carboxylase (K18604)
* biotin carboxyl carrier protein (K18605)
* acetyl-CoA/propionyl-CoA carboxylase carboxyl transferase subunit (pccB, K19312)
* acetyl-CoA/propionyl-CoA carboxylase, PccX subunit (pccX, K22568)
* propionyl-CoA/long-chain acyl-CoA carboxylase carboxyl transferase subunit (accD5, K27094)
* acyl-CoA carboxylase epsilon subunit (accE5, accE, K27095)

## Comment
* possibly two-step reaction (similar to R00742 or R04385+R04386)

## Cross-references
* RHEA: 23723
